Caption: Main biosynthetic pathways for BVOCs. In green and yellow colors, the methylerythritol phosphate (MEP) and mevalonate (MVA) pathways to isoprenoids, respectively, in blue color, the lipoxygenase (LOX) pathway to GLVs, and in purple color, the shikimate pathway to aromatic compounds. Adapted from Maffei et al. (2011) [].
Paper: Forest Volatile Organic Compounds and Their Effects on Human Health: A State-of-the-Art Review. Michele Antonelli, et al. Int J Environ Res Public Health. 2020 Sep;17(18):6506. PMC7559006, Figure 2
Pathway figure: Main biosynthetic pathways for BVOCs
